Periodontitis Exacerbates and Promotes the Progression of Chronic Kidney Disease Through Oral Flora, Cytokines, and Oxidative Stress
Periodontitis Exacerbates and Promotes the Progression of Chronic Kidney Disease Through Oral Flora, Cytokines, and Oxidative Stress. Ling Li, et al. Front Microbiol. 2021;12:656372. PMC8238692, F1

Mechanism of oral bacteria on kidney in patients with periodontitis. P. gingivalis, A. actinomycetemcomitans, and F. nucleatum have adverse effects on the kidneys. P. gingivalis produces an inflammatory response mainly through the combination of fimbriae proteins, LPS and gingipains with corresponding receptors. A. actinomycetemcomitans bind to the corresponding receptors through PGN, OMVs, CDT, and LtxA, and generate damaging and immune responses through the PAMPs, NF-κB, and PI3K signaling pathway. F. nucleatum bind to the corresponding receptors through FadA and lipidA and produce oncogenic and damaging response through the NF-κB, p38, and MAPK signaling pathway. LPS, lipopolysaccharide; OMVs, outer membrane vesicles; CDT, cytolethal distending toxin; LtxA, leukotoxin; CXCR4, CXC-chemokine receptor 4; TREM-1, trigger receptor on myeloid cells 1; LFA-1, lymphocyte function-associated antigen 1; CR, complement receptor; TLR, toll-like receptor; iNOS, inducible NO synthase; cAMP, cyclic adenosine monophosphate; PKA, protein kinase A; NF-κB, nuclear factor kappa B; TNF-α, tumor necrosis factor-α; TGF-β, transforming growth factor-β; IL, interleukin; PAMPs, pathogen-associated molecular patterns; PI3K, phosphatidylinositol-4,5-bisphosphate 3-kinase; FadA, Fusobacterium adhesion; MAPK, mitogen-activated protein kinases.

Automatic matches of the figure's words to Homo sapiens gene names (unchecked): TLR2, CXCR4, TLR4, CD69, NOD2, CDH1, CTNNB1
Automatic matches of the figure's words to Mus musculus gene names (unchecked): Tlr2, Cxcr4, Trem1, Cd69, Nod2, Cdh1, Ctnnb1
